Curated chemical-gene interactions, Comparative Toxicogenomics Database (part 2 of 10)
Organism: Rattus norvegicus

- the compound inhibits the reaction [Carbon Tetrachloride results in increased expression of ATP10A mRNA] (PMID 31150632)
- the compound inhibits the reaction [Carbon Tetrachloride results in decreased expression of ATP11C mRNA] (PMID 31150632)
- the compound inhibits the reaction [Carbon Tetrachloride results in increased expression of ATP2A1 mRNA] (PMID 31150632)
- the compound inhibits the reaction [Carbon Tetrachloride results in decreased expression of ATP2B2 mRNA] (PMID 31150632)
- the compound inhibits the reaction [Carbon Tetrachloride results in decreased expression of ATP5F1C mRNA] (PMID 31150632)
- the compound inhibits the reaction [Carbon Tetrachloride results in decreased expression of ATP5ME mRNA] (PMID 31150632)
- the compound inhibits the reaction [Carbon Tetrachloride results in decreased expression of ATP7B mRNA] (PMID 31150632)
- the compound inhibits the reaction [Carbon Tetrachloride results in decreased expression of ATP8B5P mRNA] (PMID 31150632)
- the compound inhibits the reaction [Carbon Tetrachloride results in decreased expression of ATRAID mRNA] (PMID 31150632)
- the compound inhibits the reaction [Carbon Tetrachloride results in decreased expression of ATRN mRNA] (PMID 31150632)
- the compound inhibits the reaction [Carbon Tetrachloride results in decreased expression of ATXN7L1 mRNA] (PMID 31150632)
- the compound inhibits the reaction [Carbon Tetrachloride results in decreased expression of AUH mRNA] (PMID 31150632)
- the compound inhibits the reaction [Carbon Tetrachloride results in decreased expression of AVPR1A mRNA] (PMID 31150632)
- the compound inhibits the reaction [Carbon Tetrachloride results in decreased expression of AXIN2 mRNA] (PMID 31150632)
- the compound inhibits the reaction [Carbon Tetrachloride results in decreased expression of AZGP1 mRNA] (PMID 31150632)
- the compound inhibits the reaction [Carbon Tetrachloride results in decreased expression of B3GALT1 mRNA] (PMID 31150632)
- the compound inhibits the reaction [Carbon Tetrachloride results in decreased expression of B3GALT4 mRNA] (PMID 31150632)
- the compound inhibits the reaction [Carbon Tetrachloride results in increased expression of B3GNT2 mRNA] (PMID 31150632)
- the compound inhibits the reaction [Carbon Tetrachloride results in decreased expression of BAAT mRNA] (PMID 31150632)
- the compound inhibits the reaction [Carbon Tetrachloride results in increased expression of BAG2 mRNA] (PMID 31150632)
- the compound inhibits the reaction [Carbon Tetrachloride results in increased expression of BAG3 mRNA] (PMID 31150632)
- the compound inhibits the reaction [Carbon Tetrachloride results in decreased expression of BAHCC1 mRNA] (PMID 31150632)
- the compound inhibits the reaction [Carbon Tetrachloride results in increased expression of BASP1 mRNA] (PMID 31150632)
- the compound inhibits the reaction [Carbon Tetrachloride results in decreased expression of BBOX1 mRNA] (PMID 31150632)
- the compound inhibits the reaction [Carbon Tetrachloride results in decreased expression of BBS9 mRNA] (PMID 31150632)
- the compound inhibits the reaction [Carbon Tetrachloride results in decreased expression of BCAR1 mRNA] (PMID 31150632)
- the compound inhibits the reaction [Carbon Tetrachloride results in decreased expression of BCHE mRNA] (PMID 31150632)
- the compound inhibits the reaction [Carbon Tetrachloride results in decreased expression of BCKDHA mRNA] (PMID 31150632)
- the compound inhibits the reaction [Carbon Tetrachloride results in decreased expression of BCKDHB mRNA] (PMID 31150632)
- the compound inhibits the reaction [Carbon Tetrachloride results in decreased expression of BCL6B mRNA] (PMID 31150632)
- the compound inhibits the reaction [Carbon Tetrachloride results in decreased expression of BCL9L mRNA] (PMID 31150632)
- the compound inhibits the reaction [Carbon Tetrachloride results in decreased expression of BCO1 mRNA] (PMID 31150632)
- the compound inhibits the reaction [Carbon Tetrachloride results in decreased expression of BCO2 mRNA] (PMID 31150632)
- the compound inhibits the reaction [Carbon Tetrachloride results in decreased expression of BDH1 mRNA] (PMID 31150632)
- the compound inhibits the reaction [Carbon Tetrachloride results in decreased expression of BDH2 mRNA] (PMID 31150632)
- the compound inhibits the reaction [Carbon Tetrachloride results in increased expression of BHLHA15 mRNA] (PMID 31150632)
- the compound inhibits the reaction [Carbon Tetrachloride results in decreased expression of BHMT2 mRNA] (PMID 31150632)
- the compound inhibits the reaction [Carbon Tetrachloride results in increased expression of BIN1 mRNA] (PMID 31150632)
- the compound inhibits the reaction [Carbon Tetrachloride results in increased expression of BLMH mRNA] (PMID 31150632)
- the compound inhibits the reaction [Carbon Tetrachloride results in decreased expression of BLOC1S1 mRNA] (PMID 31150632)
- the compound inhibits the reaction [Carbon Tetrachloride results in increased expression of BLOC1S2 mRNA] (PMID 31150632)
- the compound inhibits the reaction [Carbon Tetrachloride results in increased expression of BLZF1 mRNA] (PMID 31150632)
- the compound inhibits the reaction [Carbon Tetrachloride results in increased expression of BMAL1 mRNA] (PMID 31150632)
- the compound inhibits the reaction [Carbon Tetrachloride results in decreased expression of BMERB1 mRNA] (PMID 31150632)
- the compound inhibits the reaction [Carbon Tetrachloride results in decreased expression of BMF mRNA] (PMID 31150632)
- the compound inhibits the reaction [Carbon Tetrachloride results in increased expression of BMP2K mRNA] (PMID 31150632)
- the compound inhibits the reaction [Carbon Tetrachloride results in increased expression of BMP8A mRNA] (PMID 31150632)
- the compound inhibits the reaction [Carbon Tetrachloride results in increased expression of BMP8B mRNA] (PMID 31150632)
- the compound inhibits the reaction [Carbon Tetrachloride results in increased expression of BNIP3 mRNA] (PMID 31150632)
- the compound inhibits the reaction [Carbon Tetrachloride results in increased expression of BOD1 mRNA] (PMID 31150632)
- the compound inhibits the reaction [Carbon Tetrachloride results in decreased expression of BOLA1 mRNA] (PMID 31150632)
- the compound inhibits the reaction [Carbon Tetrachloride results in increased expression of BOP1 mRNA] (PMID 31150632)
- the compound inhibits the reaction [Carbon Tetrachloride results in increased expression of BORCS6 mRNA] (PMID 31150632)
- the compound inhibits the reaction [Carbon Tetrachloride results in decreased expression of BPHL mRNA] (PMID 31150632)
- the compound inhibits the reaction [Carbon Tetrachloride results in decreased expression of BRCA1 mRNA] (PMID 31150632)
- the compound inhibits the reaction [Carbon Tetrachloride results in decreased expression of BRD10 mRNA] (PMID 31150632)
- the compound inhibits the reaction [Carbon Tetrachloride results in increased expression of BRD2 mRNA] (PMID 31150632)
- the compound inhibits the reaction [Carbon Tetrachloride results in decreased expression of BRI3 mRNA] (PMID 31150632)
- the compound inhibits the reaction [Carbon Tetrachloride results in increased expression of BRI3BP mRNA] (PMID 31150632)
- the compound inhibits the reaction [Carbon Tetrachloride results in decreased expression of BSCL2 mRNA] (PMID 31150632)
- the compound inhibits the reaction [Carbon Tetrachloride results in decreased expression of BSG mRNA] (PMID 31150632)
- the compound inhibits the reaction [Carbon Tetrachloride results in increased expression of BSPRY mRNA] (PMID 31150632)
- the compound inhibits the reaction [Carbon Tetrachloride results in increased expression of BTBD10 mRNA] (PMID 31150632)
- the compound inhibits the reaction [Carbon Tetrachloride results in decreased expression of BTBD2 mRNA] (PMID 31150632)
- the compound inhibits the reaction [Carbon Tetrachloride results in increased expression of BTC mRNA] (PMID 31150632)
- the compound inhibits the reaction [Carbon Tetrachloride results in decreased expression of BTD mRNA] (PMID 31150632)
- the compound inhibits the reaction [Carbon Tetrachloride results in increased expression of BTG1 mRNA] (PMID 31150632)
- the compound inhibits the reaction [Carbon Tetrachloride results in increased expression of BTG3 mRNA] (PMID 31150632)
- the compound inhibits the reaction [Carbon Tetrachloride results in increased expression of BYSL mRNA] (PMID 31150632)
- the compound inhibits the reaction [Carbon Tetrachloride results in increased expression of BZW2 mRNA] (PMID 31150632)
- the compound inhibits the reaction [Carbon Tetrachloride results in decreased expression of C10H17ORF75 mRNA] (PMID 31150632)
- the compound inhibits the reaction [Carbon Tetrachloride results in decreased expression of C13H1ORF115 mRNA] (PMID 31150632)
- the compound inhibits the reaction [Carbon Tetrachloride results in decreased expression of C15H14ORF93 mRNA] (PMID 31150632)
- the compound inhibits the reaction [Carbon Tetrachloride results in decreased expression of C19H16ORF74 mRNA] (PMID 31150632)
- the compound inhibits the reaction [Carbon Tetrachloride results in increased expression of C19H16ORF87 mRNA] (PMID 31150632)
- the compound inhibits the reaction [Carbon Tetrachloride results in increased expression of C1H11ORF24 mRNA] (PMID 31150632)
- the compound inhibits the reaction [Carbon Tetrachloride results in decreased expression of C1R mRNA] (PMID 31150632)
- the compound inhibits the reaction [Carbon Tetrachloride results in decreased expression of C1S mRNA] (PMID 31150632)
- the compound inhibits the reaction [Carbon Tetrachloride results in decreased expression of C4BPB mRNA] (PMID 31150632)
- the compound inhibits the reaction [Carbon Tetrachloride results in decreased expression of C5 mRNA] (PMID 31150632)
- the compound inhibits the reaction [Carbon Tetrachloride results in decreased expression of C5H1ORF210 mRNA] (PMID 31150632)
- the compound inhibits the reaction [Carbon Tetrachloride results in decreased expression of C5L1 mRNA] (PMID 31150632)
- the compound inhibits the reaction [Carbon Tetrachloride results in increased expression of C7H19ORF25 mRNA] (PMID 31150632)
- the compound inhibits the reaction [Carbon Tetrachloride results in decreased expression of C8A mRNA] (PMID 31150632)
- the compound inhibits the reaction [Carbon Tetrachloride results in decreased expression of C8B mRNA] (PMID 31150632)
- the compound inhibits the reaction [Carbon Tetrachloride results in decreased expression of C8G mRNA] (PMID 31150632)
- the compound inhibits the reaction [Carbon Tetrachloride results in decreased expression of C8H11ORF65 mRNA] (PMID 31150632)
- the compound inhibits the reaction [Carbon Tetrachloride results in decreased expression of C8H11ORF71 mRNA] (PMID 31150632)
- the compound inhibits the reaction [Carbon Tetrachloride results in increased expression of C8H15ORF39 mRNA] (PMID 31150632)
- the compound inhibits the reaction [Carbon Tetrachloride results in decreased expression of CA14 mRNA] (PMID 31150632)
- the compound inhibits the reaction [Carbon Tetrachloride results in decreased expression of CA5A mRNA] (PMID 31150632)
- the compound inhibits the reaction [Carbon Tetrachloride results in decreased expression of CASD1 mRNA] (PMID 31150632)
- the compound inhibits the reaction [Carbon Tetrachloride results in increased expression of CASZ1 mRNA] (PMID 31150632)
- the compound inhibits the reaction [Carbon Tetrachloride results in decreased expression of CAT mRNA] (PMID 31150632)
- the compound inhibits the reaction [Carbon Tetrachloride results in increased expression of CBLL1 mRNA] (PMID 31150632)
- the compound inhibits the reaction [Carbon Tetrachloride results in decreased expression of CBLN3 mRNA] (PMID 31150632)
- the compound inhibits the reaction [Carbon Tetrachloride results in increased expression of CBR1 mRNA] (PMID 31150632)
- the compound inhibits the reaction [Carbon Tetrachloride results in decreased expression of CBR4 mRNA] (PMID 31150632)
- the compound inhibits the reaction [Carbon Tetrachloride results in decreased expression of CBS mRNA] (PMID 31150632)
- the compound inhibits the reaction [Carbon Tetrachloride results in decreased expression of CBX2 mRNA] (PMID 31150632)
- the compound inhibits the reaction [Carbon Tetrachloride results in increased expression of CCDC112 mRNA] (PMID 31150632)
- the compound inhibits the reaction [Carbon Tetrachloride results in decreased expression of CCDC126 mRNA] (PMID 31150632)
- the compound inhibits the reaction [Carbon Tetrachloride results in decreased expression of CCDC141 mRNA] (PMID 31150632)
- the compound inhibits the reaction [Carbon Tetrachloride results in decreased expression of CCDC159 mRNA] (PMID 31150632)
- the compound inhibits the reaction [Carbon Tetrachloride results in increased expression of CCDC174 mRNA] (PMID 31150632)
- the compound inhibits the reaction [Carbon Tetrachloride results in decreased expression of CCDC28B mRNA] (PMID 31150632)
- the compound inhibits the reaction [Carbon Tetrachloride results in decreased expression of CCDC3 mRNA] (PMID 31150632)
- the compound inhibits the reaction [Carbon Tetrachloride results in decreased expression of CCDC38 mRNA] (PMID 31150632)
- the compound inhibits the reaction [Carbon Tetrachloride results in increased expression of CCDC86 mRNA] (PMID 31150632)
- the compound inhibits the reaction [Carbon Tetrachloride results in increased expression of CCDC92 mRNA] (PMID 31150632)
- the compound inhibits the reaction [Carbon Tetrachloride results in increased expression of CCL2 mRNA] (PMID 31150632)
- the compound inhibits the reaction [Carbon Tetrachloride results in increased expression of CCL3 mRNA] (PMID 31150632)
- the compound inhibits the reaction [Carbon Tetrachloride results in decreased expression of CCL9 mRNA] (PMID 31150632)
- the compound inhibits the reaction [Carbon Tetrachloride results in increased expression of CCNG1 mRNA] (PMID 31150632)
- the compound inhibits the reaction [Carbon Tetrachloride results in increased expression of CCNK mRNA] (PMID 31150632)
- the compound inhibits the reaction [Carbon Tetrachloride results in increased expression of CCP110 mRNA] (PMID 31150632)
- the compound inhibits the reaction [Carbon Tetrachloride results in decreased expression of CCS mRNA] (PMID 31150632)
- the compound inhibits the reaction [Carbon Tetrachloride results in increased expression of CCT2 mRNA] (PMID 31150632)
- the compound inhibits the reaction [Carbon Tetrachloride results in increased expression of CCT3 mRNA] (PMID 31150632)
- the compound inhibits the reaction [Carbon Tetrachloride results in increased expression of CCT5 mRNA] (PMID 31150632)
- the compound inhibits the reaction [Carbon Tetrachloride results in increased expression of CCT6A mRNA] (PMID 31150632)
- the compound inhibits the reaction [Carbon Tetrachloride results in increased expression of CCT6A-PS1 mRNA] (PMID 31150632)
- the compound inhibits the reaction [Carbon Tetrachloride results in increased expression of CCT6A-PS7 mRNA] (PMID 31150632)
- the compound inhibits the reaction [Carbon Tetrachloride results in increased expression of CCT7 mRNA] (PMID 31150632)
- the compound inhibits the reaction [Carbon Tetrachloride results in increased expression of CCT7-PS1 mRNA] (PMID 31150632)
- the compound inhibits the reaction [Carbon Tetrachloride results in increased expression of CCT8 mRNA] (PMID 31150632)
- the compound inhibits the reaction [Carbon Tetrachloride results in decreased expression of CD19 mRNA] (PMID 31150632)
- the compound inhibits the reaction [Carbon Tetrachloride results in increased expression of CD2AP mRNA] (PMID 31150632)
- the compound inhibits the reaction [Carbon Tetrachloride results in increased expression of CD300LD mRNA] (PMID 31150632)
- the compound inhibits the reaction [Carbon Tetrachloride results in decreased expression of CD320 mRNA] (PMID 31150632)
- the compound inhibits the reaction [Carbon Tetrachloride results in increased expression of CD44 mRNA] (PMID 31150632)
- the compound inhibits the reaction [Carbon Tetrachloride results in decreased expression of CD47 mRNA] (PMID 31150632)
- the compound inhibits the reaction [Carbon Tetrachloride results in decreased expression of CD59 mRNA] (PMID 31150632)
- the compound inhibits the reaction [Carbon Tetrachloride results in decreased expression of CD8A mRNA] (PMID 31150632)
- the compound inhibits the reaction [Carbon Tetrachloride results in decreased expression of CD99L2 mRNA] (PMID 31150632)
- the compound inhibits the reaction [Carbon Tetrachloride results in decreased expression of CDC14B mRNA] (PMID 31150632)
- the compound inhibits the reaction [Carbon Tetrachloride results in increased expression of CDC25A mRNA] (PMID 31150632)
- the compound inhibits the reaction [Carbon Tetrachloride results in decreased expression of CDC26 mRNA] (PMID 31150632)
- the compound inhibits the reaction [Carbon Tetrachloride results in increased expression of CDC37L1 mRNA] (PMID 31150632)
- the compound inhibits the reaction [Carbon Tetrachloride results in increased expression of CDCA4 mRNA] (PMID 31150632)
- the compound inhibits the reaction [TGFB1 protein results in decreased expression of CDH1 mRNA] (PMID 31697999)
- the compound inhibits the reaction [TGFB1 protein results in decreased expression of CDH1 protein] (PMID 31697999)
- the compound inhibits the reaction [Carbon Tetrachloride results in increased expression of CDH17 mRNA] (PMID 31150632)
- the compound inhibits the reaction [Carbon Tetrachloride results in decreased expression of CDIP1 mRNA] (PMID 31150632)
- the compound inhibits the reaction [Carbon Tetrachloride results in decreased expression of CDK2 mRNA] (PMID 31150632)
- the compound inhibits the reaction [Carbon Tetrachloride results in decreased expression of CDK5 mRNA] (PMID 31150632)
- the compound inhibits the reaction [Carbon Tetrachloride results in increased expression of CDK8 mRNA] (PMID 31150632)
- the compound inhibits the reaction [Carbon Tetrachloride results in decreased expression of CDKL4 mRNA] (PMID 31150632)
- the compound inhibits the reaction [Carbon Tetrachloride results in increased expression of CDKN1A mRNA] (PMID 31150632)
- the compound inhibits the reaction [Carbon Tetrachloride results in increased expression of CDKN2B mRNA] (PMID 31150632)
- the compound inhibits the reaction [Carbon Tetrachloride results in increased expression of CDR2 mRNA] (PMID 31150632)
- the compound inhibits the reaction [Carbon Tetrachloride results in increased expression of CDV3 mRNA] (PMID 31150632)
- the compound inhibits the reaction [Carbon Tetrachloride results in increased expression of CDYL mRNA] (PMID 31150632)
- the compound inhibits the reaction [Carbon Tetrachloride results in decreased expression of CEACAM1 mRNA] (PMID 31150632)
- the compound inhibits the reaction [Carbon Tetrachloride results in increased expression of CEACAM18 mRNA] (PMID 31150632)
- the compound inhibits the reaction [Carbon Tetrachloride results in increased expression of CEBPD mRNA] (PMID 31150632)
- the compound inhibits the reaction [Carbon Tetrachloride results in increased expression of CEBPZ mRNA] (PMID 31150632)
- the compound inhibits the reaction [Carbon Tetrachloride results in decreased expression of CENPM mRNA] (PMID 31150632)
- the compound inhibits the reaction [Carbon Tetrachloride results in decreased expression of CEP15 mRNA] (PMID 31150632)
- the compound inhibits the reaction [Carbon Tetrachloride results in decreased expression of CEP250 mRNA] (PMID 31150632)
- the compound inhibits the reaction [Carbon Tetrachloride results in increased expression of CEP43 mRNA] (PMID 31150632)
- the compound inhibits the reaction [Carbon Tetrachloride results in decreased expression of CES1A mRNA] (PMID 31150632)
- the compound inhibits the reaction [Carbon Tetrachloride results in decreased expression of CES1C mRNA] (PMID 31150632)
- the compound inhibits the reaction [Carbon Tetrachloride results in decreased expression of CES1D mRNA] (PMID 31150632)
- the compound inhibits the reaction [Carbon Tetrachloride results in decreased expression of CES1F mRNA] (PMID 31150632)
- the compound inhibits the reaction [Carbon Tetrachloride results in decreased expression of CES2G mRNA] (PMID 31150632)
- the compound inhibits the reaction [Carbon Tetrachloride results in decreased expression of CES4A mRNA] (PMID 31150632)
- the compound inhibits the reaction [Carbon Tetrachloride results in decreased expression of CETN2 mRNA] (PMID 31150632)
- the compound inhibits the reaction [Carbon Tetrachloride results in decreased expression of CFAP95 mRNA] (PMID 31150632)
- the compound inhibits the reaction [Carbon Tetrachloride results in decreased expression of CFH mRNA] (PMID 31150632)
- the compound inhibits the reaction [Carbon Tetrachloride results in decreased expression of CFHR1 mRNA] (PMID 31150632)
- the compound inhibits the reaction [Carbon Tetrachloride results in decreased expression of CFHR2 mRNA] (PMID 31150632)
- the compound inhibits the reaction [Carbon Tetrachloride results in decreased expression of CFHR4 mRNA] (PMID 31150632)
- the compound inhibits the reaction [Carbon Tetrachloride results in decreased expression of CFI mRNA] (PMID 31150632)
- the compound inhibits the reaction [Carbon Tetrachloride results in decreased expression of CGN mRNA] (PMID 31150632)
- the compound inhibits the reaction [Carbon Tetrachloride results in decreased expression of CGNL1 mRNA] (PMID 31150632)
- the compound inhibits the reaction [Carbon Tetrachloride results in decreased expression of CHAC2 mRNA] (PMID 31150632)
- the compound inhibits the reaction [Carbon Tetrachloride results in increased expression of CHCHD4 mRNA] (PMID 31150632)
- the compound inhibits the reaction [Carbon Tetrachloride results in decreased expression of CHCHD7 mRNA] (PMID 31150632)
- the compound inhibits the reaction [Carbon Tetrachloride results in decreased expression of CHD3 mRNA] (PMID 31150632)
- the compound inhibits the reaction [Carbon Tetrachloride results in decreased expression of CHD9 mRNA] (PMID 31150632)
- the compound inhibits the reaction [Carbon Tetrachloride results in decreased expression of CHEK1 mRNA] (PMID 31150632)
- the compound inhibits the reaction [Carbon Tetrachloride results in increased expression of CHERP mRNA] (PMID 31150632)
- the compound inhibits the reaction [Carbon Tetrachloride results in increased expression of CHI3L1 mRNA] (PMID 31150632)
- the compound inhibits the reaction [Carbon Tetrachloride results in decreased expression of CHIC1 mRNA] (PMID 31150632)
- the compound inhibits the reaction [Carbon Tetrachloride results in decreased expression of CHN2 mRNA] (PMID 31150632)
- the compound inhibits the reaction [Carbon Tetrachloride results in increased expression of CHPF mRNA] (PMID 31150632)
- the compound inhibits the reaction [Carbon Tetrachloride results in decreased expression of CHPT1 mRNA] (PMID 31150632)
- the compound inhibits the reaction [Carbon Tetrachloride results in decreased expression of CHRNE mRNA] (PMID 31150632)
- the compound inhibits the reaction [Carbon Tetrachloride results in decreased expression of CIDEB mRNA] (PMID 31150632)
- the compound inhibits the reaction [Carbon Tetrachloride results in increased expression of CKAP4 mRNA] (PMID 31150632)
- the compound inhibits the reaction [Carbon Tetrachloride results in increased expression of CKM mRNA] (PMID 31150632)
- the compound inhibits the reaction [Carbon Tetrachloride results in increased expression of CKS2 mRNA] (PMID 31150632)
- the compound inhibits the reaction [Carbon Tetrachloride results in increased expression of CLASP1 mRNA] (PMID 31150632)
- the compound inhibits the reaction [Carbon Tetrachloride results in increased expression of CLCF1 mRNA] (PMID 31150632)
- the compound inhibits the reaction [Carbon Tetrachloride results in decreased expression of CLCN2 mRNA] (PMID 31150632)
- the compound inhibits the reaction [Carbon Tetrachloride results in decreased expression of CLCN4 mRNA] (PMID 31150632)
- the compound inhibits the reaction [Carbon Tetrachloride results in decreased expression of CLDN1 mRNA] (PMID 31150632)
- the compound inhibits the reaction [Carbon Tetrachloride results in increased expression of CLDN23 mRNA] (PMID 31150632)
- the compound inhibits the reaction [Carbon Tetrachloride results in decreased expression of CLDN3 mRNA] (PMID 31150632)
- the compound inhibits the reaction [Carbon Tetrachloride results in increased expression of CLINT1 mRNA] (PMID 31150632)
- the compound inhibits the reaction [Carbon Tetrachloride results in decreased expression of CLMN mRNA] (PMID 31150632)
- the compound inhibits the reaction [Carbon Tetrachloride results in increased expression of CLTB mRNA] (PMID 31150632)
- the compound inhibits the reaction [Carbon Tetrachloride results in decreased expression of CMTM8 mRNA] (PMID 31150632)
- the compound inhibits the reaction [Carbon Tetrachloride results in increased expression of CMTR2 mRNA] (PMID 31150632)
- the compound inhibits the reaction [Carbon Tetrachloride results in decreased expression of CMYA5 mRNA] (PMID 31150632)
- the compound inhibits the reaction [Carbon Tetrachloride results in decreased expression of CNNM2 mRNA] (PMID 31150632)
- the compound inhibits the reaction [Carbon Tetrachloride results in increased expression of CNOT11 mRNA] (PMID 31150632)
- the compound inhibits the reaction [Carbon Tetrachloride results in decreased expression of COASY mRNA] (PMID 31150632)
- the compound inhibits the reaction [Carbon Tetrachloride results in decreased expression of COBL mRNA] (PMID 31150632)
- the compound inhibits the reaction [Carbon Tetrachloride results in decreased expression of COBLL1 mRNA] (PMID 31150632)
- the compound inhibits the reaction [Carbon Tetrachloride results in decreased expression of COL18A1 mRNA] (PMID 31150632)
- the compound inhibits the reaction [TGFB1 protein results in increased expression of COL1A1 mRNA] (PMID 31697999)
- the compound inhibits the reaction [Carbon Tetrachloride results in decreased expression of COMMD1 mRNA] (PMID 31150632)
- the compound inhibits the reaction [Carbon Tetrachloride results in increased expression of COMMD6 mRNA] (PMID 31150632)
- the compound inhibits the reaction [Carbon Tetrachloride results in decreased expression of COQ10A mRNA] (PMID 31150632)
- the compound inhibits the reaction [Carbon Tetrachloride results in decreased expression of CPAMD8 mRNA] (PMID 31150632)
- the compound inhibits the reaction [Carbon Tetrachloride results in decreased expression of CPAP mRNA] (PMID 31150632)
- the compound inhibits the reaction [Carbon Tetrachloride results in decreased expression of CPB2 mRNA] (PMID 31150632)
- the compound inhibits the reaction [Carbon Tetrachloride results in decreased expression of CPED1 mRNA] (PMID 31150632)
- the compound inhibits the reaction [Carbon Tetrachloride results in decreased expression of CPN1 mRNA] (PMID 31150632)
- the compound inhibits the reaction [Carbon Tetrachloride results in decreased expression of CPN2 mRNA] (PMID 31150632)
- the compound inhibits the reaction [Carbon Tetrachloride results in decreased expression of CPPED1 mRNA] (PMID 31150632)
- the compound inhibits the reaction [Carbon Tetrachloride results in decreased expression of CPQ mRNA] (PMID 31150632)
- the compound inhibits the reaction [Carbon Tetrachloride results in decreased expression of CPS1 mRNA] (PMID 31150632)
- the compound inhibits the reaction [Carbon Tetrachloride results in decreased expression of CPT1A mRNA] (PMID 31150632)
- the compound inhibits the reaction [Carbon Tetrachloride results in increased expression of CRACDL mRNA] (PMID 31150632)
- the compound inhibits the reaction [Carbon Tetrachloride results in decreased expression of CRAT mRNA] (PMID 31150632)

Compound: schizandrin B (MeSH C015499)
